Published model iAN840m: Sulfite metabolism
Organism: an organism that the file does not name
1 reaction and 1 gene.
The model file names no subsystems; reactions are grouped by the subsystem or pathway that their identifiers have in BiGG, VMH, KEGG or MetaCyc, so a group may be only a fragment of its pathway.

1. Cyanide_sulfurtransferase (CYANST), EC 2.8.1.1
   Hydrogen cyanide CHN + Thiosulfate_O3S2 -> H_H + Sulfite_O3S + Thiocyanate_CNS  (cytosol)
   Genes: glpE